KIF17 (kinesin family member 17)
Signalling relations curated in SPIKE. Organism: Homo sapiens.

- Interacts with: GFI1B (IP) [PMID 16713569]; APBA1 (IP) [PMID 16713569]; FHL5 (IP) [PMID 16713569]